Reaction catalysed:
- cutin + H2O = cutin monomers
Cofactors recorded on its proteins: Ca(2+) (1)

Swiss-Prot proteins (64 in 35 organisms):
- Alternaria brassicicola (Dark leaf spot agent): CUTAB1 (P41744)
- Amycolatopsis mediterranei (strain S699) (Nocardia mediterranei): cut1 (P0DX29)
- Ascochyta rabiei (Chickpea ascochyta blight fungus) (Didymella rabiei): CUT (P29292)
- Aspergillus clavatus (strain ATCC 1007 / CBS 513.65 / DSM 816 / NCTC 3887 / NRRL 1 / QM 1276 / 107): ACLA_081180 (A1CSZ4), ACLA_055320 (A1C9G0)
- Aspergillus fischeri (strain ATCC 1020 / DSM 3700 / CBS 544.65 / FGSC A1164 / JCM 1740 / NRRL 181 / WB 181) (Neosartorya fischeri): NFIA_084890 (A1DGN0), NFIA_102190 (A1CVT3), NFIA_030250 (A1D9W1)
- Aspergillus flavus (strain ATCC 200026 / FGSC A1120 / IAM 13836 / NRRL 3357 / JCM 12722 / SRRC 167): AFLA_072700 (B8MVS3), AFLA_044870 (B8NBB2), AFLA_039350 (B8NCM8)
- Aspergillus fumigatus (strain ATCC MYA-4609 / CBS 101355 / FGSC A1100 / Af293) (Neosartorya fumigata): AFUA_2G09380 (Q4X1N0), AFUA_4G14120 (Q4WQV2), AFUA_4G03210 (Q4W9Z4)
- Aspergillus fumigatus (strain CBS 144.89 / FGSC A1163 / CEA10) (Neosartorya fumigata): AFUB_025250 (B0XRY3), AFUB_071270 (B0Y537), AFUB_099910 (B0YEP5)
- Aspergillus nidulans (strain FGSC A4 / ATCC 38163 / CBS 112.46 / NRRL 194 / M139) (Emericella nidulans): cut1 (Q5B2C1), cut2 (Q5AVY9), cut3 (Q5AX00), cut4 (C8VJF5)
- Aspergillus niger (strain ATCC MYA-4892 / CBS 513.88 / FGSC A1513): An14g02170 (A2R2W3), An11g00110 (A5ABE6)
- Aspergillus oryzae (strain ATCC 42149 / RIB 40) (Yellow koji mold): cutL1 (P52956), AO090011000665 (Q2TZY7), AO090011000113 (Q2U199)
- Aspergillus terreus (strain NIH 2624 / FGSC A1156): ATEG_08433 (Q0CD01), ATEG_07810 (Q0CES4), ATEG_04791 (Q0CNE3), ATEG_02133 (Q0CW01), ATEG_03640 (Q0CRP4)
- Blumeria hordei (Barley powdery mildew) (Blumeria graminis f. sp. hordei): CUT1 (Q8X1P1)
- Botrytis cinerea (Noble rot fungus) (Botryotinia fuckeliana): cutA (Q00298)
- Colletotrichum gloeosporioides (Anthracnose fungus) (Glomerella cingulata): CUTA (P11373), P86011
- Colletotrichum kahawae (Coffee berry disease fungus): P86010, P86012
- Colletotrichum truncatum (Anthracnose fungus) (Colletotrichum capsici): CUTA (P10951)
- Coprinopsis cinerea (Inky cap fungus) (Hormographiella aspergillata): CUT1 (B9U443)
- Fusarium solani subsp. cucurbitae (Neocosmosporum cucurbitae): CUTA (Q99174)
- Fusarium vanettenii (Neocosmospora pisi): CUT1 (P00590), CUT2 (Q96UT0), CUT3 (Q96US9)
- Kineococcus radiotolerans (strain ATCC BAA-149 / DSM 14245 / SRS30216): cut (A6WFI5)
- Monilinia fructicola (Brown rot fungus) (Ciboria fructicola): CUT1 (Q8TGB8)
- Penicillium rubens (strain ATCC 28089 / DSM 1075 / NRRL 1951 / Wisconsin 54-1255) (Penicillium chrysogenum): Pc21g21220 (B6HLS9), Pc13g05110 (B6H2E9)
- Phytophthora capsici: P41754
- Pyrenopeziza brassicae: pbc1 (Q9Y7G8)
- Pyricularia oryzae (strain 70-15 / ATCC MYA-4617 / FGSC 8958) (Rice blast fungus) (Magnaporthe oryzae): CUT1 (P30272), CUT2 (G4MZV6)
- Thermobifida alba (Thermomonospora alba): est1 (D4Q9N1), est2 (F7IX06)
- Thermobifida cellulosilytica: cut1 (E9LVH8), cut2 (E9LVH9)
- Thermobifida fusca (Thermomonospora fusca): cut_1 (G8GER6), cut2 (Q6A0I4)
- Thermobifida fusca (strain YX): Tfu_0882 (Q47RJ7), TfH (Q47RJ6)
- Trichoderma harzianum (Hypocrea lixii): cut1 (A8QPD8)
- Trichoderma reesei (strain ATCC 56765 / BCRC 32924 / NRRL 11460 / VTT-D-86271 / Rut C-30) (Hypocrea jecorina): M419DRAFT_76732 (A0A024SC78)
- Trichoderma reesei (strain QM6a) (Filamentous fungus) (Hypocrea jecorina): TRIREDRAFT_60489 (G0RH85)
- Unknown prokaryotic organism: G9BY57
- Verticillium dahliae (strain VdLs.17 / ATCC MYA-4575 / FGSC 10137) (Verticillium wilt): VD0003_g7577 (A0A2J8C362)

This is EC 3.1.1.74, cutinase.
Other names: cutin hydrolase
Class: Hydrolases (EC 3.-.-.-) > Acting on ester bonds (EC 3.1.-.-) > Carboxylic ester hydrolases (EC 3.1.1.-)
Comments:
- Cutin, a polymeric structural component of plant cuticles, is an hydroxy fatty acid polymer, usually C16 or C18 and that contains one to three hydroxyl groups.
- The enzyme from several fungal sources also hydrolyzes the p-nitrophenyl esters of hexadecanoic acid.
- It is however inactive toward several esters that are substrates for non-specific esterases.
